EC 1.13.11.62: linoleate 10R-lipoxygenase (BRENDA)
Reaction: linoleate + O2 = (8E,10R,12Z)-10-hydroperoxy-8,12-octadecadienoate
Class: Oxidoreductases > Acting on single donors with incorporation of molecular oxygen (oxygenases) > With incorporation of two atoms of oxygen
Synonyms: (10R)-dioxygenase, 10R-dioxygenase, 10R-DOX, PpoC, Psi-producing oxygenase

Protein in Aspergillus nidulans: studied in [Han 2016]
Natural substrates and products in Aspergillus nidulans: alpha-linolenate + O2 -> (8E,10R,12Z,15Z)-10-hydroperoxyoctadeca-8,12,15-trienoate [Han 2016]; linoleate + O2 -> (8E,10R,12Z)-10-hydroperoxyoctadeca-8,12-dienoate [Han 2016]; the enzyme produces both (8E,10R,12Z,15Z)-10-hydroperoxyoctadeca-8,12,15-trienoate and (8E,10R,12Z)-10-hydroperoxyoctadeca-8,12-dienoate from hempseed oil hydrolyzate [Han 2016]
Substrates and products in Aspergillus nidulans: alpha-linolenate + O2 -> (8E,10R,12Z,15Z)-10-hydroperoxyoctadeca-8,12,15-trienoate (moderate activity) [Han 2016]; linoleate + O2 -> (8E,10R,12Z)-10-hydroperoxyoctadeca-8,12-dienoate (best substrate) [Han 2016]; assay method optimization for the recombinant enzyme exprssed in Escherichia coli, overview [Han 2016]; oleate + O2 -> 8-hydroperoxy-9(Z)-octadecenoic acid (low activity) [Han 2016]; palmitoleate + O2 -> 8-hydroperoxy-9(Z)-hexadecenoic acid (low activity) [Han 2016]
Specific activity in Aspergillus nidulans: 0.065 µmol/min/mg (purified recombinant enzyme, substrate oleate, pH 8.0, 30°C) [Han 2016]; 0.108 µmol/min/mg (purified recombinant enzyme, substrate palmitoleate, pH 8.0, 30°C) [Han 2016]; 0.485 µmol/min/mg (purified recombinant enzyme, substrate alpha-linolenate, pH 8.0, 30°C) [Han 2016]; 0.761 µmol/min/mg (purified recombinant enzyme, substrate linoleate, pH 8.0, 30°C) [Han 2016]
Function in Aspergillus nidulans: evolution (Psi-producing oxygenases (Ppo enzymes) are classified as three enzyme types: PpoA (5,8-diol synthase), PpoB (suggested as 8,11-diol synthase), and PpoC (10R-dioxygenase)) [Han 2016]
Variants in Aspergillus nidulans: under the optimized conditions, the biotechnological production of (8E,10R,12Z,15Z)-10-hydroperoxyoctadeca-8,12-trienoate and (8E,10R,12Z)-10-hydroperoxyoctadeca-8,12-dienoate by enzyme PpoC from Aspergillus nidulans strain ATCC 10074 from linoleic acid, alpha-linolenic acid, and hempseed oil hydrolyzate as substrates is achieved, method optimization, optimization of concentrations of cells and substrate, pH and temperature, for the production of 10R-hydroxy unsaturated fatty acids, overview. Recombinant enzyme PpoC in Escherichia coli cells is more stable than the purified recombinant PpoC [Han 2016]
pH optimum in Aspergillus nidulans: 8 (recombinant enzyme) [Han 2016]
Temperature optimum in Aspergillus nidulans: 30 °C (recombinant enzyme) [Han 2016]
Temperature range in Aspergillus nidulans: 20-40 °C (over 70% of maximal activity within this range) [Han 2016]
Thermal stability in Aspergillus nidulans: 30-40 °C (half-lives of recombinant PpoC in Escherichia coli cells at 30°C, 35°C, and 40°C are 530, 315, and 97 min, respectively, while those of purified recombinant enzyme are 41, 29, and 18 min, respectively. The half-lives of the recombinant enzyme in Escherichia coli cells are 12.9, 10.9, and 5.4fold higher at 30°C, 35°C, and 40°C, respectively, than those of the purified recombinant enzyme, indicating that thermal stability of recombinant PpoC in expressing cells is higher than that of the purified recombinant PpoC) [Han 2016]
Cloning in Aspergillus nidulans: functional recombinant expression of His-tagged enzyme in Escherichia coli strain ER2566 [Han 2016]
Purification in Aspergillus nidulans: recombinant His-tagged enzyme from Escherichia coli strain ER2566 by nickel affinity chromatography and ultafiltration [Han 2016]
Application in Aspergillus nidulans: synthesis (under the optimized conditions, the biotechnological production of (8E,10R,12Z,15Z)-10-hydroperoxyoctadeca-8,12-trienoate and (8E,10R,12Z)-10-hydroperoxyoctadeca-8,12-dienoate by enzyme PpoC from Aspergillus nidulans strain ATCC 10074 from linoleic acid, alpha-linolenic acid, and hempseed oil hydrolyzate as substrates is achieved, method optimization) [Han 2016]
Names used in Aspergillus nidulans: 10R-dioxygenase [Han 2016]; PpoC [Han 2016]; Psi-producing oxygenase [Han 2016]

Protein in Aspergillus fumigatus: ppoC (Q4WY82) [Garscha 2009]
Natural substrates and products in Aspergillus fumigatus: linoleate + O2 -> (8E,10R,12Z)-10-hydroperoxy-8,12-octadecadienoate (i.e. (9Z,12Z)-octadeca-9,12-dienoate. The enzyme is involved in biosynthesis of oxylipins, which affect sporulation, development, and pathogenicity of Aspergilli) [Garscha 2009]
Substrates and products in Aspergillus fumigatus: alpha-linolenate + O2 -> (8E,10R,12Z,15Z)-10-hydroperoxy-8,12,15-octadecatrienoate (i.e. (9Z,12Z,15Z)-octadeca-9,12,15-trienoate) [Garscha 2009]; linoleate + O2 -> (8E,10R,12Z)-10-hydroperoxy-8,12-octadecadienoate (i.e. (9Z,12Z)-octadeca-9,12-dienoate. The wild-type enzyme forms 90% (8E,10R,12Z)-10-hydroperoxy-9,12-octadecadienoate, 10% (8R,9Z,12Z)-8-hydroperoxy-9,12-octadecadienoate and small amounts of 12S(13R)-epoxy-(10R)-hydroxy-(8E)-octadecenoic acid) [Garscha 2009]; recombinant enzyme lacks hydroperoxide isomerase activity, but shows low epoxyalcohol synthase activity with biosynthesis of a novel oxylipin, 12S(13R)-epoxy-(10R)-hydroxy-18:1. The enzyme oxygenates 20:4n-6 (all-cis-5,8,11,14-eicosatetraenoic acid) i.e. by hydrogen abstraction at both C-13 and C-10 with formation of two nonconjugated and four cis-trans-conjugated hydroperoxyeicosatetraenoic acid [Garscha 2009]
KM in Aspergillus fumigatus: 0.05 mM for linoleate (pH and temperature not specified in the publication) [Garscha 2009]
Function in Aspergillus fumigatus: physiological function (the enzyme is involved in biosynthesis of oxylipins, which affect sporulation, development, and pathogenicity of Aspergilli) [Garscha 2009]
Variants in Aspergillus fumigatus: L306A (the relative biosynthesis of (8R,9Z,12Z)-8-hydroperoxy-9,12-octadecadienoate compared to (8E,10R,12Z)-10-hydroperoxy-9,12-octadecadienoate is slightly lowered) [Garscha 2009]; L306V (the relative biosynthesis of (8R,9Z,12Z)-8-hydroperoxy-9,12-octadecadienoate compared to (8E,10R,12Z)-10-hydroperoxy-9,12-octadecadienoate is slightly lowered) [Garscha 2009]; L384A (the relative amount of (8E,10R,12Z)-10-hydroperoxy-9,12-octadecadienoate (8-HODE/(10-HODE + 8-HODE)) is 10.4% for the recombinant wild-type enzyme and 53.7% for the mutant enzyme. The L384A mutant changes the stereochemistry at C-8 and C-10. L384A forms the R and S enantiomers of 8-HODE and 10-HODE in a ratio of 3:2, whereas native and recombinant 10R-DOX form both products with 95% R configuration) [Garscha 2009]; L384F (increases the relative biosynthesis of (8R,9Z,12Z)-8-hydroperoxy-9,12-octadecadienoate compared to (8E,10R,12Z)-10-hydroperoxy-9,12-octadecadienoate to 48% (the wild-type enzyme forms 90% (8E,10R,12Z)-10-hydroperoxy-9,12-octadecadienoate and 10% (8R,9Z,12Z)-8-hydroperoxy-9,12-octadecadienoate)) [Garscha 2009]; L384M (increases the relative biosynthesis of (8R,9Z,12Z)-8-hydroperoxy-9,12-octadecadienoate compared to (8E,10R,12Z)-10-hydroperoxy-9,12-octadecadienoate with 3-4% units) [Garscha 2009]; L384V (the relative amount of (8E,10R,12Z)-10-hydroperoxy-9,12-octadecadienoate (8-HODE/(10-HODE + 8-HODE)) is 10.4% for the recombinant wild-type enzyme and 22.1% for the mutant enzyme) [Garscha 2009]; V388F (the wild-type enzyme forms 90% (8E,10R,12Z)-10-hydroperoxy-9,12-octadecadienoate and 10% (8R,9Z,12Z)-8-hydroperoxy-9,12-octadecadienoate. The mutation increases the formation of (8R,9Z,12Z)-8-hydroperoxy-9,12-octadecadienoate to 36%) [Garscha 2009]; V388L (the wild-type enzyme forms 90% (8E,10R,12Z)-10-hydroperoxy-9,12-octadecadienoate and 10% (8R,9Z,12Z)-8-hydroperoxy-9,12-octadecadienoate. The mutation increases the formation of (8R,9Z,12Z)-8-hydroperoxy-9,12-octadecadienoate to 16%) [Garscha 2009]
Cloning in Aspergillus fumigatus: expression in SF21 cells [Garscha 2009]
Names used in Aspergillus fumigatus: (10R)-dioxygenase [Garscha 2009]; 10R-DOX [Garscha 2009]

Protein in Aspergillus clavatus: AFUA_4G00180 (Q4W941) [Jernerén 2010]
Natural substrates and products in Aspergillus clavatus: linoleate + O2 -> (8E,10R,12Z)-10-hydroperoxy-8,12-octadecadienoate (the enzyme is involved in biosynthesis of oxylipins) [Jernerén 2010]
Substrates and products in Aspergillus clavatus: linoleate + O2 -> (8E,10R,12Z)-10-hydroperoxy-8,12-octadecadienoate (abstraction of the pro-S hydrogen at C-8 and antarafacial dioxygenation at C-10 with double bond migration) [Jernerén 2010]
Source tissue in Aspergillus clavatus: mycelium [Jernerén 2010]
pH optimum in Aspergillus clavatus: 7.3 (assay at) [Jernerén 2010]
Temperature optimum in Aspergillus clavatus: 37 °C (assay at) [Jernerén 2010]
Names used in Aspergillus clavatus: 10R-dioxygenase [Jernerén 2010]; 10R-DOX [Jernerén 2010]; PpoC [Jernerén 2010]

Protein in Fusarium oxysporum: FOXB_03425 (F9FAJ9) [Oliw 2017]
Natural substrates and products in Fusarium oxysporum: linoleate + O2 -> (8E,10R,12Z)-10-hydroperoxy-8,12-octadecadienoate [Oliw 2017]
Substrates and products in Fusarium oxysporum: alpha-linolenate + O2 -> 10-hydroperoxy-(6Z,8E,12Z)-octadecatrienoate + 12(13)epoxy-10-hydroxy-(8E,15Z)-octadecadienoate [Oliw 2017]; oleate + O2 -> 8-H(P)OME + 10-H(P)OME [Oliw 2017]
Source tissue in Fusarium oxysporum: mycelium [Oliw 2017]
Cloning in Fusarium oxysporum: expressed in Escherichia coli BL21 Star cells [Oliw 2017]
Names used in Fusarium oxysporum: 10R-dioxygenase-epoxy alcohol synthase [Oliw 2017]; 10R-DOX-EAS [Oliw 2017]

Protein in Aspergillus nidulans ATCC 10074: studied in [Han 2016]
Natural substrates and products in Aspergillus nidulans ATCC 10074: alpha-linolenate + O2 -> (8E,10R,12Z,15Z)-10-hydroperoxyoctadeca-8,12,15-trienoate [Han 2016]; linoleate + O2 -> (8E,10R,12Z)-10-hydroperoxyoctadeca-8,12-dienoate [Han 2016]; the enzyme produces both (8E,10R,12Z,15Z)-10-hydroperoxyoctadeca-8,12,15-trienoate and (8E,10R,12Z)-10-hydroperoxyoctadeca-8,12-dienoate from hempseed oil hydrolyzate [Han 2016]
Substrates and products in Aspergillus nidulans ATCC 10074: alpha-linolenate + O2 -> (8E,10R,12Z,15Z)-10-hydroperoxyoctadeca-8,12,15-trienoate (moderate activity) [Han 2016]; assay method optimization for the recombinant enzyme exprssed in Escherichia coli, overview [Han 2016]

Protein in Fusarium oxysporum Fo5176: FOXB_03425 (F9FAJ9) [Oliw 2017]
Natural substrates and products in Fusarium oxysporum Fo5176: linoleate + O2 -> (8E,10R,12Z)-10-hydroperoxy-8,12-octadecadienoate [Oliw 2017]
Substrates and products in Fusarium oxysporum Fo5176: alpha-linolenate + O2 -> 10-hydroperoxy-(6Z,8E,12Z)-octadecatrienoate + 12(13)epoxy-10-hydroxy-(8E,15Z)-octadecadienoate [Oliw 2017]; oleate + O2 -> 8-H(P)OME + 10-H(P)OME [Oliw 2017]

Protein in Blastomyces dermatitidis: studied in [Oliw 2020]
Natural substrates and products in Blastomyces dermatitidis: linoleate + O2 -> (8E,10R,12Z)-10-hydroperoxy-8,12-octadecadienoate [Oliw 2020]
Names used in Blastomyces dermatitidis: 10R-DOX [Oliw 2020]

References:
[Garscha 2009] Garscha, U.; Oliw, E.H. Leucine/valine residues direct oxygenation of linoleic acid by (10R)- and (8R)-dioxygenases: expression and site-directed mutagenesis oF (10R)-dioxygenase with epoxyalcohol synthase activity (2009), J. Biol. Chem., 284, 13755-13765.
[Jernerén 2010] Jernerén, F.; Garscha, U.; Hoffmann, I.; Hamberg, M.; Oliw, E.H. Reaction mechanism of 5,8-linoleate diol synthase, 10R-dioxygenase, and 8,11-hydroperoxide isomerase of Aspergillus clavatus (2010), Biochim. Biophys. Acta, 1801, 503-507.
[Han 2016] Han, J.E.; Seo, M.J.; Shin, K.C.; Oh, D.K. Production of 10R-hydroxy unsaturated fatty acids from hempseed oil hydrolyzate by recombinant Escherichia coli cells expressing PpoC from Aspergillus nidulans (2016), Appl. Microbiol. Biotechnol., 100, 7933-7944 .
[Oliw 2020] Oliw, E.H. Linoleate diol synthase related enzymes of the human pathogens Histoplasma capsulatum and Blastomyces dermatitidis (2020), Arch. Biochem. Biophys., 696, 108669 .
[Oliw 2017] Oliw, E.; Hamberg, M. An allene oxide and 12-oxophytodienoic acid are key intermediates in jasmonic acid biosynthesis by Fusarium oxysporum (2017), J. Lipid Res., 58, 1670-1680 .